Nitrite reductase [NAD(P)H] large subunit (nirB, b3365, UniProt P08201)

Organism: Escherichia coli K-12 MG1655
EC: 1.7.1.15
General function: Involved in oxidation-reduction process
Specific function: Ammonium hydroxide + 3 NAD(P)(+) + H(2)O = nitrite + 3 NAD(P)H

Reactions
Ammonia + NAD + 3 NADP + 2 Water <=> Nitrite + NADH + 3 NADPH + 5 Hydrogen ion
5 Hydrogen ion + 3 NADH + Nitrite => 2 Water + 3 NAD + Ammonium

Metabolites
Ammonia; Ammonium; Hydrogen ion; NAD; NADH; NADP; NADPH; Nitrite; Water

Gene Ontology
Function: adenyl nucleotide binding; binding; catalytic activity; cation binding; FAD or FADH2 binding; heme binding; ion binding; iron ion binding; iron-sulfur cluster binding; metal cluster binding; metal ion binding; NADP or NADPH binding; nitrite reductase [NAD(P)H] activity; nucleoside binding; nucleotide binding; oxidoreductase activity; oxidoreductase activity, acting on other nitrogenous compounds as donors; oxidoreductase activity, acting on other nitrogenous compounds as donors, with NAD or NADP as acceptor; purine nucleoside binding; transition metal ion binding
Process: metabolic process; nitrate assimilation; nitrate metabolic process; nitrogen compound metabolic process; oxidation reduction

References
PMID 2543955, PMID 9278503, PMID 16738553, PMID 2445993, PMID 2200672